Type: synthetic organic

Targets:
1. Calmodulin-dependent kinase II (inhibitor, inhibition; pIC50 7.1; human; PMID 22136433)
2. Pim-1 proto-oncogene, serine/threonine kinase [PIM1] (inhibitor, inhibition; pIC50 7.2; human; PMID 22136433)
3. Pim-3 proto-oncogene, serine/threonine kinase [PIM3] (inhibitor, inhibition; pIC50 7.1; human; PMID 22136433)
4. protein kinase N1 [PKN1] (inhibitor, inhibition; pIC50 6.5; human; PMID 22136433)

Ligand: compound 20 [PMID: 22136433]